# B-cell lymphoma/leukemia 11B
KEGG ortholog K22046
Symbol: BCL11B

## Pathways
Transcriptional misregulation in cancer (map05202)

## Diseases
T-B+Severe combined immunodeficiency (H00091)
Syndromic intellectual developmental disorder (H02463)

## Functional classification
KEGG Orthology (KO) > Brite Hierarchies > Protein families: genetic information processing > Transcription factors
Transcription factors > Eukaryotic type > Zinc finger > Cys2His2 others

## Genes in model organisms
Homo sapiens (human): BCL11B
Mus musculus (house mouse): Bcl11b
Rattus norvegicus (rat): Bcl11b
Danio rerio (zebrafish): bcl11ba, bcl11bb

## References
Satterwhite E et al. The BCL11 gene family: involvement of BCL11A in lymphoid malignancies. Blood 98:3413-20 (2001) doi:10.1182/blood.V98.12.3413
